MNXR134859: 4-methyl-trans-hex-2-enoyl-ACP:NADP+ oxidoreductase (A-specific)

Reaction: NADP(+) + 4-methyl-hexanoyl-ACP = NADPH + 4-methyl-trans-hex-2-enoyl-ACP
Not balanced or not checked.
Compounds:
- NADP(+) (MNXM5; chebi:58349), C21H25N7O17P3, charge -3, SMILES NC(=O)C1=CC=C[N+]([C@@H]2O[C@H](COP(=O)([O-])OP(=O)([O-])OC[C@H]3O[C@@H](N4C=NC5=C4N=CN=C5N)[C@H](OP(=O)([O-])[O-])[C@@H]3O)[C@@H](O)[C@H]2O)=C1
- 4-methyl-hexanoyl-ACP (MNXM8147; seedM:cpd11499)
- NADPH (MNXM738702; chebi:57783), C21H26N7O17P3, charge -4, SMILES NC(=O)C1=CN([C@@H]2O[C@H](COP(=O)([O-])OP(=O)([O-])OC[C@H]3O[C@@H](N4C=NC5=C4N=CN=C5N)[C@H](OP(=O)([O-])[O-])[C@@H]3O)[C@@H](O)[C@H]2O)C=CC1
- 4-methyl-trans-hex-2-enoyl-ACP (MNXM8149; seedM:cpd11498)
EC numbers: 1.3.1.0

The same reaction in each source database:
- ModelSEED rxn05362 (4-methyl-trans-hex-2-enoyl-ACP:NADP+ oxidoreductase (A-specific)): NADPH + H+ + 4-methyl-trans-hex-2-enoyl-ACP = NADP + 4-methyl-hexanoyl-ACP
